Bromoethane
KEGG compound C19354
Also called: Ethyl bromide

Properties:
  Formula: C2H5Br
  Exact mass: 107.9575
  Mol weight: 108.97

Cross-references:
  CAS: 74-96-4
  PubChem: 124490026
  ChEBI: 47232
  PDB-CCD: BBX[PDBj]
